Type: protein
Organism: Homo sapiens

Targets:
[this protein] destabilizes CDKN2A by ubiquitination. PMID 20208519
[this protein] destabilizes NAE1 by ubiquitination; target in NAE. PMID 18627766
[this protein] down-regulates the activity of RNF168 by ubiquitination. PMID 22884692
[this protein] destabilizes SOX6 by ubiquitination. PMID 23663701

Regulator: TRIP12
Identifier: Q14669
Protein name: E3 ubiquitin-protein ligase TRIP12